Economic evaluations conducted alongside clinical trials provide estimates of cost-efficacy
Incorporating Pharmacometrics into Pharmacoeconomic Models: Applications from Drug Development. Meenakshi Srinivasan, et al. Pharmacoeconomics. 2020;38(10):1031-1042. PMC7578131, F1

Economic evaluations conducted alongside clinical trials provide estimates of cost-efficacy. Conventional pharmacoeconomic analysis of new drugs are usually performed at the end of phase 3 trials. At this stage, non-establishment of cost-effectiveness might delay the approval and marketing of drugs. Early cost-effectiveness analysis, informed by comparative effectiveness evidence generated from pharmacometric models conducted across the drug development pathway can be informed by the well-established MBDD framework. Drug models include the characterization of concentration-time-effect relationship. Disease progression models describe the relationship between time course of disease and disease-specific biomarkers. Trial model describes protocol-deviations such as medication non-adherence and special populations. These analyses can be used to 1) provide early estimates of cost-effectiveness to support strategic R&D decisions of pipeline drugs (e.g., early termination of uneconomic product, resource utilization) and pricing decisions (e.g., consideration of benefit in value-based pricing). Additionally, they can help model long-term outcomes from surrogate end-points, thus predicting formulations, dosing strategies and patient sub-groups that are likely to show cost-effectiveness, especially in scenarios where conducting clinical trials is not possible. 2) Design efficient and more informative phase 3 trials. 3) Assess the impact of real-world scenarios such as non-adherence, dose adaptation in response to toxicity or public health care utilization patterns and outcomes
